Thermodynamics of the reactions of 15-hydroxyprostaglandin dehydrogenase (NAD+) (EC 1.1.1.141), NIST TECRDB

prostaglandin E2(aq) + NAD(aq) = 15-oxo-prostaglandin E2(aq) + NADH(aq)
  Schlegel W.; Greep R.O.; Eur. J. Biochem.; 56 245 (1975) Method: spectrophotometry. Buffer: Tris (0.1 mol dm-3).
  - T 298.15 K, pH 7, rating C
  - T 298.15 K, pH 8, rating C
prostaglandin E1(aq) + NAD(aq) = 15-oxo-prostaglandin E1(aq) + NADH(aq)
  Braithwaite S.S.; Jarabak J.; J. Biol. Chem.; 250 2315 (1975) Method: spectrophotometry. Buffer: potassium phosphate (0.093 mol dm-3).
  - K' 0.065, T 298.15 K, pH 6, rating B
  - K' 0.65, T 298.15 K, pH 7, rating B
  - K' 6.5, T 298.15 K, pH 8, rating B